Organism: Homo sapiens

Components:
1. ACTL6B (Actin-like protein 6B, UniProt O94805)
2. SMARCA2 (SWI/SNF-related matrix-associated actin-dependent regulator of chromatin subfamily A member 2, UniProt P51531)
3. ACTB (Actin, cytoplasmic 1, UniProt P60709)
4. SMARCB1 (SWI/SNF-related matrix-associated actin-dependent regulator of chromatin subfamily B member 1, UniProt Q12824)
5. ARID1B (AT-rich interactive domain-containing protein 1B, UniProt Q8NFD5)
6. SMARCC2 (SWI/SNF complex subunit SMARCC2, UniProt Q8TAQ2)
7. SMARCD2 (SWI/SNF-related matrix-associated actin-dependent regulator of chromatin subfamily D member 2, UniProt Q92925)
8. SMARCE1 (SWI/SNF-related matrix-associated actin-dependent regulator of chromatin subfamily E member 1, UniProt Q969G3)

Disease: Coffin-Siris syndrome (CSS) [MONDO:0015452]: a rare congenital multi-systemic genetic disorder characterized by aplasia or hypoplasia of the distal phalanx or nail of the fifth digit, developmental delay, intellectual disability, coarse facial features, and other variable clinical manifestations.; Intellectual disability-sparse hair-brachydactyly syndrome [MONDO:0011053]: a very rare condition of unknown etiology consisting of short stature, hypotrichosis, brachydactyly with cone-shaped epiphyses, epilepsy and severe mental delay. After the initial delineation of this syndrome by Nicolaides and Baraitser in 1993, only five more patients were published in the literature up to now.; Cancer [MONDO:0004992]: a variety of mutations in several subunits can cause a wide range of cancers. Mutations in the BGM homologue BRG1 (P51532) are particularly linked to tumorigenesis.
EC: 3.6.4
Evidence: biological system reconstruction evidence based on inference from background scientific knowledge used in manual assertion (ECO:0005547)
References: PMID 11790558, PMID 18809673, PMID 23644491, PMID 11073988, PMID 9843504, PMID 28408647, PMID 10884406, PMID 9845365, PMID 12620226, PMID 28695822

Complex: Brain-specific SWI/SNF ATP-dependent chromatin remodeling complex, ARID1B-SMARCA2 variant
Complex Portal accession: CPX-1220
Also called: brain-specific BAF ATP-dependent chromatin remodeling complex; brain-specific SWI/SNF ATP-dependent chromatin remodelling complex; brain-specific Brahma complex; brain-specific SWI/SNF complex; brain-specific SWItch/Sucrose Non-Fermentable complex; brain-specific BAF complex; brain-specific BRG1-associated factors complex; brain-specific BRM-associated factors complex; brain-specific mSWI/SNF complex; bBAF complex

An ATP-dependent chromatin remodeling complex which is recruited to tissue- and lineage-specific promoters and enhancers of target genes and then alters chromatin structure. The precise process is undefined but the complex appears to reduce the superhelicity of the promoter region DNA around nucleosomes and may produce short DNA loops that are detached from the the nucleosomes, enabling access to the promoter region for a range of transcription factors and the pre-initiation complex (PIC). The complex also plays a role in double-strand break and nucleotide excision repair mechanisms and in the decatenation of newly replicated sister chromatids, a requirement for proper chromosome segregation during mitosis. Also targeted to chromatin by phosphatidylinositol-4,5-bisphosphate which promotes the complex binding to actin filaments. The complex additionally interacts with a range of nuclear receptors and the vitamin D receptor (VDR, P11473) via SMARCD subunits. Regulates cell differentiation specifically in post-mitotic brain tissue. In this variant of the complex transcriptional activation is probably driven by the presence of the ARID1B subunit. Removes Polycomb repressive complex 1 and 2 (PRC1 & PRC2) resulting in promoter activation via deubiquitination of H2AK119 and demethylation of H3K27. Activates, among others, transcription of oestrogen-responsive genes, glucocorticoid receptor-dependent genes and genes activating the Notch-signalling pathway. The SWI/SNF complexes have been reported as consisting of 8 to 14 subunits. It is likely that the two ATPases, SMARCA2/BRM (this complex) and SMARCA4/BRG1 (CPX-1221) do not co-occur in the same complex. In contrast to the neuron-specific SWI/SNF complex the brain-specific SWI/SNF complex misses core subunit SMARCC1 (Q92922) and alternative subunits ACTL6A (O96019), SMARCD1 (Q96GM5) or SMARCD3 (Q6STE5). May contain pBAF-specific subunit PBRM1 (BAF180, Q86U86). Mutations in several subunits affect tissue and developmental processes such as nervous system and cardiac development and maintenance of pluripotency resulting in tumorigenesis or the development of intellectual disorders.

Properties: MW approximately 2 MDa. May contain 2 instances of each subunit as calculated total MW for all subunits is approximately 1 MDa. While the complex is recruited to chromatin by lineage-specific transcription factors it also binds directly to the DNA via several of its subunits, such as ARID1B, SMARCB1 and SMARCE1. SMARCE1 also has DNA binding-bending activity.

Gene Ontology: regulation of G1/S transition of mitotic cell cycle (GO:2000045); positive regulation of double-strand break repair (GO:2000781); regulation of nucleotide-excision repair (GO:2000819); bBAF complex (GO:0140092); chromatin remodeling (GO:0006338); double-stranded DNA binding (GO:0003690); ATPase activity (GO:0016887); chromatin (GO:0000785); regulation of mitotic metaphase/anaphase transition (GO:0030071); ATP binding (GO:0005524); DNA binding, bending (GO:0008301); phosphatidylinositol-4,5-bisphosphate binding (GO:0005546); positive regulation of cell differentiation (GO:0045597); regulation of transcription from RNA polymerase II promoter (GO:0006357); regulation of G0 to G1 transition (GO:0070316); ATPase-dependent chromatin remodeler activity (GO:0140658)